Relations of Homo sapiens MIR4644 in Comparative Toxicogenomics Database, through Pathway Commons

MIR4644 is affected by decabromodiphenyl ether [PMID 34166751]; sodium arsenite [PMID 28972549, 29207610].